ARF1: innate immunity interactions
Curated in InnateDB. Organism: Homo sapiens.

ARF1 physically associates with PLA2G6 (physical association; PLA2G6 DNA). anti bait coimmunoprecipitation, epithelial cell, cervical cancer cell line, PMID 20881058
GRK5 physically associates with ARF1 (physical association). pull down, epithelial cell, breast adenocarcinoma cell line, PMID 22952844